PRIMARY CILIUM: AT THE CROSSROADS OF MAMMALIAN HEDGEHOG SIGNALING
THE PRIMARY CILIUM: AT THE CROSSROADS OF MAMMALIAN HEDGEHOG SIGNALING. Sunny Y. Wong, et al. Curr Top Dev Biol. ;85:225-260. PMC2653622, F2

(A) In the absence of Shh, Ptch localizes to the primary cilium and, through an unknown mechanism, prevents Smo from entering the cilium. Gli2 and Gli3 are phosphorylated by kinases, including PKA, CKI and GSK3, to generate phosphopeptide binding motifs for β-TrCP, which recruits an E3 ubiquitin ligase complex. Ubiquitination of Gli2 and Gli3 targets these proteins to the proteasome, which processes Gli3 into a carboxy-terminal-truncated repressor form and degrades Gli2. Gli3 subsequently enters the nucleus and inhibits transcription of downstream Hh target genes such as Ptch1 and Gli1. (B) In the presence of Shh, Ptch is internalized, allowing Smo to traffic into the primary cilium. It is unclear whether Smo traffics directly to the cilium, or accumulates first in the plasma membrane. At the cilium, Smo inhibits the formation of Gli3 repressor and activates Gli2, which enters the nucleus to promote transcription of Ptch1 and Gli1, whose protein products negatively and positively feed back on this pathway, respectively.

Candidate Homo sapiens genes, from OCR of the figure and alias matching: SMO, GLI3, GLI2, SUFU, SHH
